Organism: Homo sapiens
EC: 3.4.21.9
Specific function: Responsible for initiating activation of pancreatic proteolytic proenzymes (trypsin, chymotrypsin and carboxypeptidase A). It catalyzes the conversion of trypsinogen to trypsin which in turn activates other proenzymes including chymotrypsinogen, procarboxypeptidases, and proelastases.
Domains: Trypsin (PF00089), MAM (PF00629), Ldl_recept_a (PF00057), SEA (PF01390), CUB; (PF00431), SRCR_2 (PF15494)

## Associated metabolites
TRYPSINOGEN

## Gene Ontology
Cellular component: integral to membrane; membrane; brush border
Molecular function: scavenger receptor activity; serine-type endopeptidase activity

## References
PMID 15489334, PMID 10830953, PMID 7718557, PMID 11719902, PMID 8052624, PMID 22488687

Protein: Enteropeptidase (gene TMPRSS15, UniProt P98073, HMDBP14600); also called Enterokinase, Serine protease 7, Transmembrane protease serine 15